L-arabinose isomerase (araA, b0062, UniProt P08202)

Organism: Escherichia coli K-12 MG1655
EC: 5.3.1.4
General function: Involved in L-fucose isomerase activity
Specific function: Catalyzes the conversion of L-arabinose to L-ribulose

Reactions:
L-Arabinose => L-Ribulose (PMID 22102590)

Metabolites:
L-Arabinose; L-Ribulose

Gene Ontology:
Function: catalytic activity; intramolecular oxidoreductase activity; intramolecular oxidoreductase activity, interconverting aldoses and ketoses; isomerase activity; L-arabinose isomerase activity
Process: metabolic process

References:
PMID 9278503, PMID 16738553, PMID 3549454, PMID 16756997, PMID 1630901